DUMP biosynthesis in Salmonella schwarzengrund (strain CVM19633)

Class: Pyrimidine metabolism

Sub-pathway: dUMP from dCTP (dUTP route)
Step 1 of 2: dCTP deaminase, gene dcd (SeSA_A2355), UniProt B4TNH8, EC 3.5.4.13
  dCTP + H2O + H(+) = dUTP + NH4(+) [RHEA:22680]
  Evidence for the pathway: by sequence model
Step 2 of 2: Deoxyuridine 5'-triphosphate nucleotidohydrolase, gene dut (SeSA_A3930), UniProt B4TZY1, EC 3.6.1.23
  dUTP + H2O = dUMP + diphosphate + H(+) [RHEA:10248]
  Cofactors: Mg(2+)
  Function: This enzyme is involved in nucleotide metabolism: it produces dUMP, the immediate precursor of thymidine nucleotides and it decreases the intracellular concentration of dUTP so that uracil cannot be incorporated into DNA.
  Evidence for the pathway: by sequence model
